Organism: Sinorhizobium fredii (strain NBRC 101917 / NGR234)

Sub-pathway: menaquinol from 1,4-dihydroxy-2-naphthoate
Step 2 of 2: Ubiquinone/menaquinone biosynthesis C-methyltransferase UbiE, gene ubiE (NGR_c37130), UniProt C3MCY6, EC 2.1.1.163, 2.1.1.201
  a 2-demethylmenaquinol + S-adenosyl-L-methionine = a menaquinol + S-adenosyl-L-homocysteine + H(+) [RHEA:42640]
  a 2-methoxy-6-(all-trans-polyprenyl)benzene-1,4-diol + S-adenosyl-L-methionine = a 5-methoxy-2-methyl-3-(all-trans-polyprenyl)benzene-1,4-diol + S-adenosyl-L-homocysteine + H(+) [RHEA:28286]
  Function: Methyltransferase required for the conversion of demethylmenaquinol (DMKH2) to menaquinol (MKH2) and the conversion of 2-polyprenyl-6-methoxy-1,4-benzoquinol (DDMQH2) to 2-polyprenyl-3-methyl-6-methoxy-1,4-benzoquinol (DMQH2).
  Evidence for the pathway: by sequence model

Pathway: menaquinone biosynthesis (quinol/quinone metabolism) in Sinorhizobium fredii (strain NBRC 101917 / NGR234).
